MNXR134915: 8-methyl-3-oxo-nonanoyl-ACP:NADP+ oxidoreductase

Reaction: 8-methyl-3-hydroxy-nonanoyl-ACP (MNXM10447) + NADP(+) (MNXM5) = 8-methyl-3-oxo-nonanoyl-ACP (MNXM10449) + NADPH (MNXM738702)
Not balanced or not checked.
Compounds:
- 8-methyl-3-hydroxy-nonanoyl-ACP (MNXM10447; seedM:cpd11555)
- NADP(+) (MNXM5; chebi:58349), C21H25N7O17P3, charge -3, SMILES NC(=O)C1=CC=C[N+]([C@@H]2O[C@H](COP(=O)([O-])OP(=O)([O-])OC[C@H]3O[C@@H](N4C=NC5=C4N=CN=C5N)[C@H](OP(=O)([O-])[O-])[C@@H]3O)[C@@H](O)[C@H]2O)=C1
- 8-methyl-3-oxo-nonanoyl-ACP (MNXM10449; seedM:cpd11554)
- NADPH (MNXM738702; chebi:57783), C21H26N7O17P3, charge -4, SMILES NC(=O)C1=CN([C@@H]2O[C@H](COP(=O)([O-])OP(=O)([O-])OC[C@H]3O[C@@H](N4C=NC5=C4N=CN=C5N)[C@H](OP(=O)([O-])[O-])[C@@H]3O)[C@@H](O)[C@H]2O)C=CC1
EC numbers: 1.1.1.0

The same reaction in each source database:
- ModelSEED rxn05418 (8-methyl-3-oxo-nonanoyl-ACP:NADP+ oxidoreductase): NADPH + H+ + 8-methyl-3-oxo-nonanoyl-ACP = NADP + 8-methyl-3-hydroxy-nonanoyl-ACP
